# CASP8 (caspase 8)

Organism: Homo sapiens
Source: PhosphoSitePlus regulatory sites

Modified sites with a known effect (11):
- K156 sumoylation: RVILGEGkLDILKRV | domain DED | function: intracellular localization | PMID 15782135
- K215 ubiquitylation: RVILGEGkLDILKRV | domain DED | process: carcinogenesis, induced; apoptosis, inhibited | PMID 24287696
- T263 phosphorylation: SIRDRNGtHLDAGAL | domain Peptidase_C14 | function: protein degradation; ubiquitination | process: apoptosis, inhibited | PMID 21183680
- T273 phosphorylation: DAGALTTtFEELHFE | domain Peptidase_C14 | function: enzymatic activity, induced | PMID 27325299
- S305 phosphorylation: IYQLMDHsNMDCFIC | domain Peptidase_C14 | function: protein processing | process: apoptosis, inhibited | PMID 24484936
- S347 phosphorylation: FTGLKCPsLAGKPKV | domain Peptidase_C14 | function: activity, inhibited | process: apoptosis, inhibited | PMID 14970175
- Y380 phosphorylation: TDSEEQPyLEMDLSS | domain Peptidase_C14 | function: molecular association, regulation; intracellular localization; protein processing; enzymatic activity, inhibited; phosphorylation | process: carcinogenesis, induced; apoptosis, altered; cell motility, induced; apoptosis, induced; transcription, induced; cell growth, induced; apoptosis, inhibited; cell motility, altered; cell adhesion, altered | protein binding: IKKA (induced); IKKB (induced); Src (induced); PIK3R1 (effect not reported); IkB-alpha (induced); NFkB-p65 (induced); PIK3R1 (induced) | note: induces NFKB phosphorylation; enhances Src phosphorylation; ; phosphorylation of this site in pro-caspase-8 form supresses protein autocleavage and apoptosis; localized to lamella in adherent cells leading to enhanced migration; impeding native CD95 DISC function | PMID 16619028; 18086677; 18089778; 18216014; 18974049; 19851329; 27109099; 34367939; 36460775
- S387 phosphorylation: YLEMDLSsPQTRYIP | domain Peptidase_C14 | function: molecular association, regulation; protein processing; intracellular localization; enzymatic activity, inhibited; protein conformation; phosphorylation | process: cell cycle regulation; apoptosis, altered; carcinogenesis, altered; apoptosis, inhibited | protein binding: PLK1 (induced) | note: mitosis; impairs erlotinib-induced procaspase-8 homodimerization | PMID 20937773; 24342355; 24484936; 26036637; 29233910
- Y397 phosphorylation: TDSEEQPyLEMDLSS | domain Peptidase_C14 | function: enzymatic activity, induced | note: Src activated by CASP8 Y397 and Y465 phosphorylation | PMID 27101103
- Y448 phosphorylation: TILTEVNyEVSNKDD | domain Peptidase_C14 | function: enzymatic activity, inhibited | process: apoptosis, altered | PMID 18086677
- Y465 phosphorylation: TILTEVNyEVSNKDD | domain Peptidase_C14 | function: enzymatic activity, inhibited; enzymatic activity, induced | process: apoptosis, inhibited | note: Src activated by CASP8 Y397 and Y465 phosphorylation; prevents its cleavage | PMID 27101103

Protein type: Apoptosis; EC 3.4.22.61; Protease
UniProt: Q14790
